Regulator: E2F1 (E2F transcription factor 1) (part 1 of 3)
Species: Homo sapiens
Database: CollecTRI2
Regulator class: DNA-binding transcription factor
Content: signed links from curated resources and from text mining of abstracts (ExTRI2); counts in brackets are statements of an increase or a decrease

Activated targets (516):
- CDK6: ExTRI2; PMID 31500513, 32376557
- MMP15: ExTRI2, NTNU Curated; PMID 22086850
- PTGS2: ExTRI2, NTNU Curated (7 up, 0 down); PMID 15867358, 30050877, 30083520, 24639330, 18722373
- KIF26A: ExTRI2 (4 up, 0 down); PMID 33505901
- RHO: ExTRI2; PMID 11704831
- YBX2: ExTRI2; PMID 35364436
- HRK: ExTRI2, NTNU Curated (3 up, 0 down); PMID 21564512, 14684737, 20605787, 28211871
- RPS6KB1: ExTRI2; PMID 21283628
- FMR1: ExTRI2 (2 up, 0 down); PMID 33493269, 23640459
- CDKN2C: ExTRI2, TFactS, NTNU Curated, DoRothEA_A (4 up, 0 down); PMID 12077144, 22504641, 21614651
- PRMT5: ExTRI2; PMID 31675590
- SNHG7: ExTRI2; PMID 32603818
- PA2G4: ExTRI2, TFactS (3 up, 0 down); PMID 21085677
- PRKAA2: ExTRI2 (3 up, 0 down); PMID 24398673, 18167336
- BMI1: ExTRI2, TRRUST, TFactS, NTNU Curated, DoRothEA_A (4 up, 0 down); PMID 17360938, 16582100, 23796898, 37646913, 33986804, 33884195
- KAT2A: ExTRI2 (2 up, 0 down); PMID 26637399
- ABCC4: ExTRI2 (3 up, 0 down); PMID 31637886, 26792717
- ABCB1: ExTRI2, TRRUST, SIGNOR, NTNU Curated (10 up, 0 down); PMID 23542036, 24038122, 26404133, 25466554, 24785275
- H19 (H19 imprinted maternally expressed transcript): ExTRI2, TRRUST, TFactS, NTNU Curated (5 up, 0 down); PMID 15985428, 24761865
- PCYT1A: ExTRI2, TFactS, GEREDB (4 up, 0 down); PMID 20096375
- RRP1B: ExTRI2, TRRUST, TFactS, DoRothEA_A (3 up, 0 down); PMID 20040599
- CITED2: ExTRI2 (3 up, 0 down); PMID 30967472
- HAS2: ExTRI2; PMID 30867845
- MAFG: ExTRI2; PMID 33813778
- RBL1: ExTRI2; PMID 9780003, 7774910
- RAB37 (RAB37, member RAS oncogene family): ExTRI2; PMID 33061809
- CCND3: ExTRI2, TFactS, NTNU Curated, DoRothEA_A (6 up, 0 down); PMID 12611887, 16300731, 35098394, 24658119
- PIN1: ExTRI2, TRRUST, GEREDB, NTNU Curated (11 up, 0 down); PMID 20376080, 20922712, 21573702, 26267432, 23004677, 29050342, 37929660, 22842120
- XRCC1: ExTRI2, TRRUST, TFactS, GEREDB, NTNU Curated, DoRothEA_A (17 up, 0 down); PMID 19031698, 18348985, 21757407, 19208635
- NUSAP1: ExTRI2, NTNU Curated (6 up, 0 down); PMID 22349817, 37047232, 25585568
- CDKN2D: ExTRI2, NTNU Curated (8 up, 0 down); PMID 21765927, 22476863, 16205640
- MAP3K5: ExTRI2, HTRI, TRRUST, TFactS, Pavlidis2021, DoRothEA_A (18 up, 0 down); PMID 16512785, 16476732, 17287612, 19610065, 16912047, 28702328, 35440106
- ITCH: ExTRI2; PMID 22319664
- EIF2AK2: ExTRI2, NTNU Curated (6 up, 0 down); PMID 18535617, 16275992, 15174900
- NOTCH1: ExTRI2 (3 up, 0 down); PMID 33323379, 34296965
- MCM4 (minichromosome maintenance complex component 4): ExTRI2; PMID 25916094
- PLAGL2: ExTRI2 (2 up, 0 down); PMID 36620907
- SMARCA4: ExTRI2; PMID 33323379
- HSPA1A: ExTRI2; PMID 12973018
- GRB2: ExTRI2; PMID 32364763
- CCNB2: ExTRI2; PMID 20410059
- AQP5: ExTRI2; PMID 23179381
- BCL2: ExTRI2, HTRI, TRRUST, TFactS, NTNU Curated, DoRothEA_A (26 up, 9 down); PMID 11559537, 12679318, 17404573, 37078361, 24038122, 17586682, 11704823, 20411301 and 12 more
- NEIL3: ExTRI2 (3 up, 0 down); PMID 37992567, 36114381
- ATG5: ExTRI2, TRRUST (2 up, 0 down); PMID 18408756
- KLF4: ExTRI2 (3 up, 0 down); PMID 28068326, 33726845, 26268246
- TCF4: ExTRI2; PMID 32326181
- UFC1: ExTRI2; PMID 29790665
- LSINCT5: ExTRI2 (2 up, 0 down); PMID 30127643
- TMPO-AS1: ExTRI2 (2 up, 0 down); PMID 33816295, 33293866
- TRIM28: ExTRI2; PMID 37709991
- IQGAP3: ExTRI2 (2 up, 0 down); PMID 30906629
- ALDOC: ExTRI2; PMID 35611699
- CCND1: ExTRI2, TRRUST, TFactS, GEREDB, NTNU Curated, Pavlidis2021, DoRothEA_A (19 up, 9 down); PMID 20220142, 20655656, 8618861, 19876926, 22768064, 8137237, 9584162, 7929342 and 26 more
- CASP8: ExTRI2, Pavlidis2021 (3 up, 0 down); PMID 15240700, 16618745
- MUC4: ExTRI2, TRRUST, SIGNOR, NTNU Curated, DoRothEA_A (10 up, 0 down); PMID 22537161
- NRP1: ExTRI2, TFactS, NTNU Curated, Pavlidis2021 (7 up, 0 down); PMID 17178835
- CDKN1A: ExTRI2, TRRUST, TFactS, GEREDB, NTNU Curated, DoRothEA_A (32 up, 8 down); PMID 10030670, 16923815, 17008321, 9748148, 15048076, 17167174, 9191053, 10702805 and 22 more
- NANOG: ExTRI2 (6 up, 0 down); PMID 30482236, 35790898, 38012557, 33986804, 33323379, 26724859
- ATG9A: TFactS; PMID 19657746
- ESRP1: ExTRI2 (3 up, 0 down); PMID 34362878
- DPP4: ExTRI2; PMID 32714856
- CDCA5: ExTRI2 (2 up, 0 down); PMID 31205541
- KCNJ11: ExTRI2, GEREDB, NTNU Curated (3 up, 1 down); PMID 19597485, 20181095, 29444430
- DUSP4: ExTRI2, NTNU Curated, DoRothEA_A (5 up, 0 down); PMID 17452331
- INTS7: ExTRI2; PMID 18213392
- WNT9A: ExTRI2 (2 up, 0 down); PMID 37373067, 30556043
- PRKDC (protein kinase, DNA-activated, catalytic subunit): ExTRI2, DoRothEA_A; PMID 31287003
- HMGB2: ExTRI2; PMID 29218329, 38219975, 29487276
- PVR: ExTRI2 (2 up, 1 down); PMID 37230983, 24913980, 28197392
- BRCA1: ExTRI2, HTRI, TRRUST, TFactS, NTNU Curated, Pavlidis2021, DoRothEA_A (13 up, 4 down); PMID 17106239, 20068145, 18660752, 19466541, 23285190, 10660629, 23108140, 10556317 and 4 more
- POLA1: ExTRI2, TFactS, Pavlidis2021, DoRothEA_A (5 up, 0 down); PMID 7929342, 18347061, 8137237, 12032840, 10490838
- IGF2 (insulin like growth factor 2): ExTRI2, GEREDB (3 up, 0 down); PMID 19276347, 26475334
- SKA2: ExTRI2; PMID 31762806
- DDX11: ExTRI2; PMID 33614480
- HOXA13: ExTRI2; PMID 27144338
- ETV4: TRRUST, GEREDB, DoRothEA_A (3 up, 0 down); PMID 18687701
- FASLG: ExTRI2; PMID 12637937, 33994369
- RBM38: ExTRI2, TRRUST, NTNU Curated, DoRothEA_A (5 up, 0 down); PMID 22798430
- PLK1: ExTRI2, TRRUST, TFactS, NTNU Curated, DoRothEA_A (12 up, 3 down); PMID 24076372, 18439978
- ATG4B: ExTRI2, TFactS (2 up, 0 down); PMID 19657746, 36858264
- ORC1: ExTRI2 (2 up, 0 down); PMID 8943353, 9778043
- MFN2: ExTRI2 (3 up, 0 down); PMID 31276298, 35585880, 35716948
- NPAT: ExTRI2, TRRUST, TFactS, Pavlidis2021, DoRothEA_A (6 up, 0 down); PMID 12665581, 12527885, 15467735
- HSPA1B: ExTRI2; PMID 28794159
- RRM1: ExTRI2, TRRUST, SIGNOR, DoRothEA_A (5 up, 1 down); PMID 14618416, 32986894, 30771617
- KDM4A-AS1: ExTRI2 (3 up, 0 down); PMID 36973424
- STAT6: ExTRI2 (2 up, 0 down); PMID 29901191
- H2AC8: GEREDB; PMID 8628255
- LINC00847: ExTRI2 (3 up, 0 down); PMID 33968966
- SRSF10: ExTRI2; PMID 29429992
- RAD51: ExTRI2, HTRI, TRRUST, TFactS, IntAct, NTNU Curated, DoRothEA_A (14 up, 1 down); PMID 12629508, 23285190, 16398215, 17218262, 23776525, 36690318, 26230935, 33822325 and 7 more
- TBX21: ExTRI2; PMID 33782107
- ERCC6L: ExTRI2; PMID 33716078
- GABARAPL2: TFactS; PMID 19657746
- HIC1 (HIC ZBTB transcriptional repressor 1): ExTRI2, TRRUST, TFactS, SIGNOR, NTNU Curated, DoRothEA_A (11 up, 0 down); PMID 19491197, 19015639
- PAK5: ExTRI2; PMID 25436453
- BTG3: ExTRI2 (2 up, 0 down); PMID 17690688, 25569101
- GPI: ExTRI2; PMID 30466785
- PMAIP1: ExTRI2, NTNU Curated (7 up, 0 down); PMID 18042711, 14684737, 23429261, 16899408, 25449786, 17146434
- RAD51AP1 (RAD51 associated protein 1): ExTRI2; PMID 37283490
- TNNC1 (troponin C1, slow skeletal and cardiac type): ExTRI2 (2 up, 0 down); PMID 34797443
- LRPPRC: ExTRI2; PMID 37452037
- DSCC1: ExTRI2, NTNU Curated (2 up, 0 down); PMID 24465681
- CTNND2: ExTRI2, TFactS, SIGNOR, NTNU Curated, DoRothEA_A (7 up, 2 down); PMID 18302937, 21106062
- MEFV: TRRUST, DoRothEA_A (2 up, 0 down); PMID 20805247
- E2F3: ExTRI2, DoRothEA_A (3 up, 1 down); PMID 25742740, 11980867, 29617434, 24912499
- DMP1: ExTRI2; PMID 15601844
- CDK1: ExTRI2, TRRUST, TFactS, SIGNOR, NTNU Curated, DoRothEA_A (26 up, 1 down); PMID 14618416, 11799067, 12629169, 17108174, 15510213, 7623816, 8137237, 12760745 and 20 more
- CASP3: ExTRI2, NTNU Curated (5 up, 2 down); PMID 22493456, 12646190, 26396186, 21641965, 27704360, 36595232, 28500630, 21869593
- HNRNPD: ExTRI2 (2 up, 0 down); PMID 35178834
- CLASRP: ExTRI2 (3 up, 0 down); PMID 37966662
- YBX1 (Y-box binding protein 1): ExTRI2; PMID 26515462, 26279143
- CDK2: ExTRI2, NTNU Curated (8 up, 1 down); PMID 22185819, 35892231, 30106440, 22613989, 19041685, 9780003, 27412172, 35303867 and 2 more
- SNHG18: ExTRI2; PMID 34937497
- BAIAP2: ExTRI2 (2 up, 0 down); PMID 34616498
- ENO2: ExTRI2 (2 up, 0 down); PMID 35621141
- ELL: ExTRI2; PMID 24344198
- VEGFC: ExTRI2 (2 up, 0 down); PMID 28753861, 24014887
- MIF: ExTRI2 (2 up, 0 down); PMID 36632449
- FGFR1: ExTRI2, HTRI, TRRUST, TFactS, NTNU Curated, Pavlidis2021, DoRothEA_A (9 up, 0 down); PMID 19303924, 15144885
- TP53: ExTRI2, TRRUST, TFactS, NTNU Curated, DoRothEA_A (38 up, 9 down); PMID 15706352, 8557038, 12625370, 21441950, 22241525, 12675512, 23954287, 22480684 and 38 more
- DDB2: ExTRI2, TFactS, NTNU Curated (3 up, 0 down); PMID 17173070
- KLF6: NTNU Curated (2 up, 0 down); PMID 17471234
- DIABLO: ExTRI2, TFactS, NTNU Curated (7 up, 0 down); PMID 16617145, 18660514, 20016601
- SUB1: ExTRI2; PMID 12214268
- EZH2: ExTRI2, GEREDB (14 up, 2 down); PMID 19893569, 32816857, 29026085, 26268246, 28302719, 37196108, 31144530, 35085770 and 7 more
- ISYNA1: ExTRI2, TRRUST, TFactS, SIGNOR, NTNU Curated, DoRothEA_A (10 up, 0 down); PMID 15464731, 19584537
- ATG12: TFactS; PMID 19657746
- EGR1: ExTRI2, TFactS, GEREDB, NTNU Curated (7 up, 0 down); PMID 19276347, 24619556, 29607419
- PCSK6: ExTRI2, TRRUST, TFactS, GEREDB, NTNU Curated, Pavlidis2021, DoRothEA_A (8 up, 0 down); PMID 17825503
- KIF23: ExTRI2, HTRI, TFactS, NTNU Curated, Pavlidis2021, DoRothEA_A (3 up, 0 down); PMID 19015243
- RRBP1 (ribosome binding protein 1): ExTRI2 (2 up, 0 down); PMID 32289433
- SMARCD1: ExTRI2; PMID 33323379
- UHRF2 (ubiquitin like with PHD and ring finger domains 2): ExTRI2; PMID 23833190
- FBXW7: ExTRI2; PMID 24457827, 30783083
- QKI: ExTRI2 (2 up, 0 down); PMID 21768773
- MAP1LC3B: ExTRI2, TFactS, GEREDB, DoRothEA_A (3 up, 0 down); PMID 19657746, 18408756, 26391754
- SREBF1: ExTRI2; PMID 34019961
- CBX8: ExTRI2; PMID 37709991
- GMNN: ExTRI2, TFactS, GEREDB, DoRothEA_A (3 up, 1 down); PMID 14990995, 30483774
- CCNE1: ExTRI2, TRRUST, TFactS, GOA, SIGNOR, NTNU Curated, DoRothEA_A (31 up, 1 down); PMID 14618416, 20220142, 8618861, 17471231, 1059478, 19564413, 21454377, 8649818 and 27 more
- IL1B: ExTRI2, TRRUST, CytReg, DoRothEA_A (3 up, 0 down); PMID 17707233
- ZNF282: ExTRI2; PMID 25373738
- DNMT1: ExTRI2, TRRUST, TFactS, Pavlidis2021, DoRothEA_A (12 up, 3 down); PMID 24502362, 15867357, 17575144, 34473867, 29601651, 19275888, 30696879, 30207007
- TNFSF11: ExTRI2, HTRI, TRRUST, TFactS, CytReg, NTNU Curated, Pavlidis2021, DoRothEA_A (13 up, 0 down); PMID 18381203
- MIR421: ExTRI2; PMID 26184432
- POLL (DNA polymerase lambda): ExTRI2; PMID 29203250
- PRSS22 (serine protease 22): ExTRI2 (2 up, 0 down); PMID 36414640
- BID: ExTRI2, GEREDB, Pavlidis2021 (4 up, 0 down); PMID 15240700
- GNAZ: ExTRI2; PMID 38077646
- DROSHA: ExTRI2, TRRUST, NTNU Curated (4 up, 0 down); PMID 24909689
- MAD2L1: ExTRI2 (3 up, 0 down); PMID 17222786, 28176922, 18074352
- POLD1: ExTRI2, TFactS, DoRothEA_A (4 up, 1 down); PMID 11799067, 30895337
- AKT1: ExTRI2 (4 up, 2 down); PMID 18722373, 28184930, 19597470, 20421650, 35849266
- EGF: GEREDB, DoRothEA_A; PMID 19276347
- HCG18: ExTRI2 (3 up, 0 down); PMID 33090399
- MND1: ExTRI2; PMID 33734616
- NEUROG3: ExTRI2, NTNU Curated (2 up, 0 down); PMID 21490060
- PIERCE1: ExTRI2; PMID 21159655
- SLIT3: ExTRI2; PMID 28634044
- MCM8: ExTRI2, TRRUST, TFactS, GEREDB, NTNU Curated, DoRothEA_A (3 up, 0 down); PMID 16325355
- DDR1: ExTRI2 (2 up, 0 down); PMID 29039472, 31500513
- USP47: ExTRI2 (3 up, 0 down); PMID 37487274
- BNIP3: ExTRI2, TFactS, NTNU Curated, DoRothEA_A (11 up, 1 down); PMID 19088195, 18096822, 36129061, 25940086, 19745228, 21293853, 36284303
- PCSK9: ExTRI2 (4 up, 0 down); PMID 28515357, 29342010, 31748600
- PTGS1: TFactS; PMID 10998368
- FUBP1: ExTRI2; PMID 24824848
- MIR26B: ExTRI2; PMID 31897226
- SRSF2: ExTRI2, NTNU Curated (5 up, 0 down); PMID 18806759, 20639906, 23518498
- CEBPA: ExTRI2; PMID 20376080
- CD44: ExTRI2; PMID 25408372, 33986804, 26268246
- DCTN6: ExTRI2 (8 up, 1 down); PMID 28489573, 29654756, 23853093, 28477016, 35532178, 23393547, 19077036, 36638271 and 3 more
- FOXO1: ExTRI2, TFactS, GEREDB, NTNU Curated (8 up, 0 down); PMID 17482685, 36799449, 21964190
- HMGA1: ExTRI2, TRRUST, NTNU Curated, Pavlidis2021, DoRothEA_A (8 up, 1 down); PMID 22389255, 32910941
- SIVA1: ExTRI2, TRRUST, TFactS, GEREDB, NTNU Curated (9 up, 0 down); PMID 15105421, 20812030
- MCM7: ExTRI2, TFactS, GEREDB, DoRothEA_A (5 up, 0 down); PMID 14990995, 23521829, 38117512, 18328430
- U2AF2: ExTRI2 (3 up, 0 down); PMID 35502531
- UBE2C: ExTRI2 (4 up, 0 down); PMID 36292703, 25368385
- GABARAPL1: TFactS; PMID 19657746
- FAT1: ExTRI2; PMID 31564804
- GAB2: ExTRI2, TFactS; PMID 15574337, 35577506
- ADRB2: ExTRI2 (2 up, 0 down); PMID 37128280
- ENTPD1: ExTRI2 (3 up, 0 down); PMID 27430240
- EGFR: ExTRI2, DoRothEA_A; PMID 20026813, 26766991
- LMCD1: ExTRI2 (2 up, 0 down); PMID 30876691
- NRSN2: ExTRI2; PMID 35662041
- MIR149 (microRNA 149): ExTRI2; PMID 32478168
- POLE2 (DNA polymerase epsilon 2, accessory subunit): TFactS, DoRothEA_A (2 up, 0 down); PMID 11433027
- ECT2: ExTRI2, HTRI, TRRUST, TFactS, NTNU Curated, Pavlidis2021, DoRothEA_A (3 up, 0 down); PMID 19015243, 21886810, 27074761
- FLT1: ExTRI2, TRRUST, TFactS, DoRothEA_A (2 up, 0 down); PMID 20516113
- SIRT1: ExTRI2, GEREDB (3 up, 0 down); PMID 16892051
- CCNB1: ExTRI2, TRRUST, GEREDB, NTNU Curated (8 up, 1 down); PMID 22508987, 11577016, 11133765, 25408372, 16849574, 31695026, 21419759, 11297263
- OPRM1: TFactS, NTNU Curated (2 up, 0 down); PMID 19765550
- FOXL2: ExTRI2; PMID 28119367
- G6PD: ExTRI2; PMID 32910941
- JUN: TFactS, DoRothEA_A (2 up, 0 down); PMID 11799067
- SNHG3: ExTRI2 (3 up, 0 down); PMID 31602642
- DLGAP5: ExTRI2; PMID 38182895
- C9orf78: ExTRI2; PMID 35167828
- SNHG1: ExTRI2; PMID 34465388
- EPAS1: ExTRI2 (2 up, 0 down); PMID 26148512
- DLK1: ExTRI2, TFactS, SIGNOR, GEREDB, NTNU Curated (10 up, 0 down); PMID 19874716, 33008113
- OIP5: ExTRI2 (2 up, 0 down); PMID 29547938
- MELK: ExTRI2 (7 up, 0 down); PMID 37728155, 31861475, 31915116, 34671205, 29212029, 37164633
- NHEJ1: ExTRI2; PMID 31287003
- PLK3: ExTRI2, TFactS (3 up, 0 down); PMID 18439978
- MVP: ExTRI2; PMID 31966795
- XRCC4: ExTRI2; PMID 31287003
- CDCA7: ExTRI2, TRRUST, TFactS, GEREDB, NTNU Curated, DoRothEA_A (12 up, 0 down); PMID 16580749, 30207007
- TGFB1: ExTRI2, GEREDB, NTNU Curated (7 up, 1 down); PMID 9205103, 37039151, 36728660
- FTH1P3: ExTRI2 (6 up, 0 down); PMID 32762943, 33571038
- WNT10B: ExTRI2; PMID 37373067
- UCHL5: ExTRI2; PMID 26396186
- RELA: ExTRI2, DoRothEA_A; PMID 24755270
- CLU: ExTRI2; PMID 21419759
- FKBP4: ExTRI2 (5 up, 0 down); PMID 35849266, 34688635
- FBXO43: ExTRI2, TFactS, DoRothEA_A (3 up, 0 down); PMID 18439978
- RASGEF1B: TRRUST, SIGNOR, GEREDB, DoRothEA_A (5 up, 0 down); PMID 18396012
- FGF2: ExTRI2; PMID 28092370
- TOP1: TFactS, DoRothEA_A (2 up, 0 down); PMID 7734951
- FANCD2: ExTRI2, TFactS, DoRothEA_A (3 up, 0 down); PMID 18438432, 37926864
- FN1: ExTRI2 (5 up, 0 down); PMID 25042645, 25600647, 34521301, 9367638
- MMP9: ExTRI2 (3 up, 0 down); PMID 24755270, 25009665, 22086850, 29039472
- DCK: ExTRI2; PMID 19383850
- SMYD3: ExTRI2; PMID 16155568, 32007952
- HELLS: ExTRI2, TFactS, NTNU Curated, Pavlidis2021, DoRothEA_A (13 up, 0 down); PMID 21453717, 28042322
- STMN1 (stathmin 1): ExTRI2, NTNU Curated, Pavlidis2021 (22 up, 0 down); PMID 22911364, 35186166, 36221072, 33444777, 31783876, 24218338
- LDHA: ExTRI2 (2 up, 0 down); PMID 33571038, 12851485
- FANCA (FA complementation group A): TRRUST, DoRothEA_A (2 up, 0 down); PMID 18438432
- CYC1: ExTRI2; PMID 10998368
- VIM: ExTRI2 (2 up, 1 down); PMID 25600647, 29039472, 29980789, 28344092, 29050152
- NOX4: ExTRI2, TRRUST, TFactS, SIGNOR, GEREDB, NTNU Curated (8 up, 0 down); PMID 18554521, 31892280
- POU5F1: ExTRI2; PMID 33986804, 26268246
- MCM6: ExTRI2, TFactS, DoRothEA_A (3 up, 0 down); PMID 10327050, 21478909
- ERCC1: ExTRI2, TRRUST, DoRothEA_A (2 up, 1 down); PMID 22159227, 32478168
- MIR888: ExTRI2; PMID 31287003
- PEG10: ExTRI2, TRRUST (2 up, 0 down); PMID 18625225, 28992046
- AURKB: ExTRI2, TRRUST; PMID 15033491, 28228757
- CHEK2: ExTRI2, TRRUST (3 up, 0 down); PMID 15024084
- RGMB-AS1: ExTRI2 (3 up, 0 down); PMID 29687852
- MZF1: ExTRI2; PMID 31592410
- PRUNE2: ExTRI2 (5 up, 0 down); PMID 27453342, 31170959
- IL6: ExTRI2; PMID 32044038, 28702328
- HMGB3: ExTRI2 (3 up, 0 down); PMID 34408262
- GADD45A: ExTRI2; PMID 20164679
- IL23A: ExTRI2, TRRUST, CytReg (5 up, 1 down); PMID 17707233, 11739748, 10616908, 10214348
- CDC25A: ExTRI2, TFactS, SIGNOR, GEREDB, DoRothEA_A (11 up, 0 down); PMID 11799067, 11154267, 19633359, 10454584, 25029110, 16598773, 21738216, 24113455 and 3 more
- DAPK2: ExTRI2, TRRUST, TFactS, NTNU Curated, DoRothEA_A (11 up, 1 down); PMID 18521079, 27704360, 27683111
- SPIN1: ExTRI2; PMID 32767629
- HMMR: ExTRI2 (3 up, 0 down); PMID 36750558, 25042645
- TRIM37: ExTRI2; PMID 32855208
- PDK4: ExTRI2, TRRUST, TFactS, GEREDB, NTNU Curated, DoRothEA_A (12 up, 2 down); PMID 21625432, 18667418, 22569253, 29358228, 23512667
- FOXD2: ExTRI2; PMID 29445134
- HEY2: ExTRI2 (4 up, 0 down); PMID 33079978
- FBXO5: ExTRI2, TFactS, DoRothEA_A (4 up, 0 down); PMID 18439978, 33503422
- BAX: ExTRI2, GEREDB (18 up, 3 down); PMID 12370749, 15255934, 11095619, 14514686, 9748148, 22480684, 24038122, 25593464 and 13 more
- THBS1 (thrombospondin 1): ExTRI2, TRRUST, TFactS, NTNU Curated, Pavlidis2021, DoRothEA_A (10 up, 0 down); PMID 20976175
- CDKN2A: ExTRI2, TRRUST, TFactS, NTNU Curated, Pavlidis2021, DoRothEA_A (37 up, 0 down); PMID 11705881, 12695664, 12766778, 15716352, 22621932, 11062467, 16211008, 19641316 and 24 more
- CENPU: ExTRI2; PMID 35844791
- ATM: ExTRI2, TRRUST, TFactS, SIGNOR, GEREDB, NTNU Curated, Pavlidis2021, DoRothEA_A (24 up, 4 down); PMID 12527885, 22832221, 23993922, 35303867, 26623722, 30733337, 12975577, 15140942 and 2 more
- ANGPT2: ExTRI2, TFactS, NTNU Curated; PMID 20516113
- CDC45: ExTRI2, TFactS, DoRothEA_A (3 up, 0 down); PMID 10692433, 34672813
- GOLPH3: ExTRI2; PMID 30934642
- TGFB2: ExTRI2, CytReg, DoRothEA_A; PMID 15290353
- HOXA11: ExTRI2; PMID 27651312
- LINC01089: ExTRI2; PMID 37756562
- ALPP: ExTRI2; PMID 23806799
- ATOH1: ExTRI2; PMID 34588543
- SNORD79: ExTRI2, NTNU Curated; PMID 24335704, 25462449
- SETD6: ExTRI2; PMID 37690684
- PPARG: ExTRI2, TRRUST, TFactS, SIGNOR, GEREDB, NTNU Curated, DoRothEA_A (14 up, 4 down); PMID 12110166, 20971808, 15711575, 32482448, 32349192, 30798576
- RASGRP1: ExTRI2, TRRUST, SIGNOR, GEREDB, DoRothEA_A (5 up, 0 down); PMID 18396012, 32459053
- MAT2A: ExTRI2, TFactS, NTNU Curated (2 up, 0 down); PMID 17317269, 21406062
